microRNA: hsa-miR-6866-3p
Species: Homo sapiens
Database: miRTarBase
Content: experimentally tested microRNA to target interactions; genes are those of the organism named

Weak evidence from HITS-CLIP, PMID 19536157 (12):
ADORA3, ADRB1, ART4, ASB7, CD44, FGG, QTMAN, RBM48, RNF222, SEC31B, TADA2A, TCF20

Weak evidence from HITS-CLIP, PMID 23313552 (8):
- RAB4A (RAB4A, member RAS oncogene family)
- TAF8 (TATA-box binding protein associated factor 8)
- CAMLG (calcium modulating ligand)
- ARID5B (AT-rich interaction domain 5B)
- SLC43A3 (solute carrier family 43 member 3)
- DUSP2 (dual specificity phosphatase 2)
- MIDEAS (mitotic deacetylase associated SANT domain protein)
- MICA (MHC class I polypeptide-related sequence A)

Weak evidence from HITS-CLIP, PMID 23706177 (1):
MBNL1

Weak evidence from HITS-CLIP, PMID 23824327 (41):
- SOS2 (SOS Ras/Rho guanine nucleotide exchange factor 2)
- WASF3 (WASP family member 3)
- RBM33 (RNA binding motif protein 33)
- MEAF6 (MYST/Esa1 associated factor 6)
- TNIP3 (TNFAIP3 interacting protein 3)
- SNX9 (sorting nexin 9)
- SLC16A4 (solute carrier family 16 member 4)
- IL2RA (interleukin 2 receptor subunit alpha)
- SLC7A2 (solute carrier family 7 member 2)
- MRPL49 (mitochondrial ribosomal protein L49)
- ZNF623 (zinc finger protein 623)
- TMTC1 (transmembrane O-mannosyltransferase targeting cadherins 1)
- CBY3 (chibby family member 3)
- CEP97 (centrosomal protein 97)
- PLCG1 (phospholipase C gamma 1)
- ZNF681 (zinc finger protein 681)
- KLHL23 (kelch like family member 23)
- REL (REL proto-oncogene, NF-kB subunit)
- KAT6A (lysine acetyltransferase 6A)
- FZD8 (frizzled class receptor 8)
- BRIX1 (biogenesis of ribosomes BRX1)
- SPOP (speckle type BTB/POZ protein)
- AQP6 (aquaporin 6)
- PRDM2 (PR/SET domain 2)
- ZDHHC5 (zDHHC palmitoyltransferase 5)
- ENAH (ENAH actin regulator)
- TIGAR (TP53 induced glycolysis regulatory phosphatase)
- ATXN1 (ataxin 1)
- G3BP2 (G3BP stress granule assembly factor 2)
- POLR3K (RNA polymerase III subunit K)
- DYRK4 (dual specificity tyrosine phosphorylation regulated kinase 4)
- SEL1L3 (SEL1L family member 3)
- CYP2B6 (cytochrome P450 family 2 subfamily B member 6)
- EVC2 (EvC ciliary complex subunit 2)
- PPP1CC (protein phosphatase 1 catalytic subunit gamma)
- PLAG1 (PLAG1 zinc finger)
- CD2AP (CD2 associated protein)
- GALNT10 (polypeptide N-acetylgalactosaminyltransferase 10)
- HID1 (HID1 domain containing)
- KRABD3 (KRAB domain containing 3)
- MDC1 (mediator of DNA damage checkpoint 1)

Weak evidence from HITS-CLIP, PMID 27418678 (1):
CACNA1A

Weak evidence from PAR-CLIP, PMID 20371350 (4):
- AFG2A (AAA ATPase AFG2A)
- PPP2CA (protein phosphatase 2 catalytic subunit alpha)
- CLDN12 (claudin 12)
- PLEKHA1 (pleckstrin homology domain containing A1)

Weak evidence from PAR-CLIP, PMID 21572407 (3):
- AKT1 (AKT serine/threonine kinase 1)
- CD46 (CD46 molecule)
- UBR7 (ubiquitin protein ligase E3 component n-recognin 7)

Weak evidence from PAR-CLIP, PMID 22012620 (4):
SLC16A1, VXN, MTRNR2L4, C10orf105

Weak evidence from PAR-CLIP, PMID 22100165 (1):
TSC22D2

Weak evidence from PAR-CLIP, PMID 23446348 (9):
AP2B1, BUB3, IREB2, MTRNR2L6, NARS1, PPP6R3, RBM8A, ZBTB6, ZNF226

Weak evidence from PAR-CLIP, PMID 23592263 (4):
SLITRK4 CDCA3 TMEM170B SUMO2

Weak evidence from PAR-CLIP, PMID 24398324 (3):
MTRNR2L10, MTRNR2L3, MTRNR2L8

Weak evidence from PAR-CLIP, PMID 27292025 (3):
PPP1R12B KIF3A GTF3C4
